methymenaquinol 7 (cpd17026) in ModelSEED biochemistry

formula C47H68O2, charge 0, mass 664.0

Formed in:
- S-Dihydroorotate + methylmenaquinone 7 <=> Orotate + methymenaquinol 7 (rxn13691, EC 1.3.99.11)
- Formate [inside] + 2 H+ [outside] + methylmenaquinone 7 [outside] <=> CO2 [inside] + H+ [inside] + methymenaquinol 7 [outside] (rxn13700, EC 1.2.2.1)
- Glycerol-3-phosphate + methylmenaquinone 7 <=> Glycerone-phosphate + methymenaquinol 7 (rxn13709, EC 1.1.99.5)
- H2 [inside] + methylmenaquinone 7 [outside] <=> methymenaquinol 7 [outside] (rxn13716)
- D-Lactate + methylmenaquinone 7 <=> Pyruvate + methymenaquinol 7 (rxn13718, EC 1.1.2.4)
- L-Lactate + methylmenaquinone 7 <=> Pyruvate + methymenaquinol 7 (rxn13720, EC 1.1.2.3)
- NADH + H+ + methylmenaquinone 7 <=> NAD + methymenaquinol 7 (rxn13728, EC 1.6.99.3)
- NADH [inside] + 5 H+ [inside] + methylmenaquinone 7 [inside] <=> NAD [inside] + 4 H+ [outside] + methymenaquinol 7 [inside] (rxn13729, EC 1.6.5.3)
- L-Aspartate + methylmenaquinone 7 <=> Iminoaspartate + methymenaquinol 7 (rxn13761)
Consumed in:
- 2 Co3+ [inside] + methymenaquinol 7 [outside] <=> 2 H+ [inside] + 2 Co2+ [inside] + methylmenaquinone 7 [outside] (rxn13679)
- 2 H+ [inside] + chromate [inside] + 1.5 methymenaquinol 7 [outside] <=> H2O [inside] + Cr(OH)3 [inside] + 1.5 methylmenaquinone 7 [outside] (rxn13684)
- DMSO [inside] + methymenaquinol 7 [outside] <=> H2O [inside] + Methyl sulfide [inside] + methylmenaquinone 7 [outside] (rxn13693)
- 2 Fe+3 [inside] + methymenaquinol 7 [outside] <=> 2 H+ [inside] + 2 Fe+2 [inside] + methylmenaquinone 7 [outside] (rxn13703)
- Fumarate [inside] + methymenaquinol 7 [outside] <=> Succinate [inside] + methylmenaquinone 7 [outside] (rxn13707, EC 1.3.99.1)
- 2 H+ [inside] + methymenaquinol 7 [outside] + Manganese(IV) oxide [inside] <=> 2 H2O [inside] + Mn2+ [inside] + methylmenaquinone 7 [outside] (rxn13724)
- H+ [inside] + Nitrate [inside] + methymenaquinol 7 [outside] <=> H2O [inside] + Nitrite [inside] + methylmenaquinone 7 [outside] (rxn13733, EC 1.7.99.4)
- H+ [inside] + Nitrite [inside] + 3 methymenaquinol 7 [outside] <=> 2 H2O [inside] + NH3 [inside] + 3 methylmenaquinone 7 [outside] (rxn13734, EC 1.7.2.2)
- Sulfite [inside] + 3 methymenaquinol 7 [outside] <=> 3 H2O [inside] + H2S [inside] + 3 methylmenaquinone 7 [outside] (rxn13746)
- H2S2O3 [inside] + methymenaquinol 7 [outside] <=> H+ [inside] + Sulfite [inside] + H2S [inside] + methylmenaquinone 7 [outside] (rxn13750)
- Tetrathionate [inside] + methymenaquinol 7 [outside] <=> 2 H2S2O3 [inside] + methylmenaquinone 7 [outside] (rxn13752)
- methymenaquinol 7 [outside] + Uranyl [inside] <=> 2 H+ [inside] + methylmenaquinone 7 [outside] + Uranium dioxide [inside] (rxn13755)